# PPM1K
Organism: Homo sapiens
Modification: dephosphorylation
Protein name: Protein phosphatase Mn(2+)-dependent 1K

Substrates and sites (the sources may list a subunit or partner of the modifying enzyme):
1. BCKDHA: Ser337 [DEPOD, SIGNOR; PMID 19411760]